Non-lymphoid cell lines
Organism: Homo sapiens
Source: UniProt tissue, tissue

Members (3):
- APOBEC3G, SP100, TYK2